MNXR146030: Phosphatidylinositol 3-phosphate 4-kinase

Reaction: ATP (MNXM3) + 1-phosphatidyl-1D-myo-inositol 3-phosphate(3-) (MNXM726047) = ADP (MNXM40333) + 1-phosphatidyl-1D-myo-inositol 3,4-bisphosphate(5-) (MNXM732422)
Not balanced or not checked.
EC numbers: 2.7.1; 2.7.1.149 (1-phosphatidylinositol-5-phosphate 4-kinase); 2.7.1.68 (1-phosphatidylinositol-4-phosphate 5-kinase)

The same reaction in each source database:
- BiGG PI3P4K_cho (Phosphatidylinositol 3-phosphate 4-kinase): ADP C10H12N5O10P2 + H+ + 1-phosphatidyl-1D-myo-inositol 3,4-bisphosphate(5-) = ATP C10H12N5O13P3 + 1-phosphatidyl-1D-myo-inositol 3-phosphate(3-)
- BiGG PI3P4Kn_cho (Phosphatidylinositol 3-phosphate 4-kinase, nuclear): ADP C10H12N5O10P2 + H+ + 1-phosphatidyl-1D-myo-inositol 3,4-bisphosphate(5-) = ATP C10H12N5O13P3 + 1-phosphatidyl-1D-myo-inositol 3-phosphate(3-)
